thebaine 6-O-demethylase
Rhea reaction RHEA:27477

Enzyme classification: EC 1.14.11.31, thebaine 6-O-demethylase
Equation: thebaine + 2-oxoglutarate + O2 = neopinone + formaldehyde + succinate + CO2
Participants:
- thebaine [thebaine(1+)]: CHEBI:59953; formula C19H22NO3, charge 1; SMILES COC1=CC=C2[C@H]3Cc4ccc(OC)c5c4[C@@]2(CC[NH+]3C)[C@H]1O5
- 2-oxoglutarate [2-oxoglutarate(2−)]: CHEBI:16810; formula C5H4O5, charge -2; SMILES O=C([O-])CCC(=O)C(=O)[O-]
- O2 [dioxygen]: CHEBI:15379; formula O2, charge 0; SMILES O=O
- neopinone [neopinone(1+)]: CHEBI:59950; formula C18H20NO3, charge 1; SMILES COc1ccc2c3c1O[C@H]1C(=O)CC=C4[C@@H](C2)[NH+](C)CC[C@]431
- formaldehyde: CHEBI:16842; formula CH2O, charge 0; SMILES C=O
- succinate [succinate(2−)]: CHEBI:30031; formula C4H4O4, charge -2; SMILES O=C([O-])CCC(=O)[O-]
- CO2 [carbon dioxide]: CHEBI:16526; formula CO2, charge 0; SMILES O=C=O
Reaction SMILES (left to right): COC1=C2O[C@H]3/C(OC)=C\C=C4\[C@H]5CC(=C\2[C@]43CC[NH+]5C)\C=C\1.O=C([O-])CCC(=O)C(=O)[O-].O=O>>COC1=C2O[C@H]3C(=O)C/C=C4/[C@H]5CC(=C2[C@]43CC[NH+]5C)C=C1.[H]C([H])=O.O=C([O-])CCC(=O)[O-].O=C=O
Status: approved, chemically balanced.
Gene Ontology function: GO:0102802 thebaine 6-O-demethylase activity
Cross-references: MetaCyc RXN-8147; KEGG R05126

Enzymes curated in Swiss-Prot (2 proteins, 1 organisms):
- Papaver somniferum (Opium poppy): T6ODM, Thebaine 6-O-demethylase (D4N500; experimental; PMID:20228795, PMID:22098111, PMID:23928311); CODM, Codeine O-demethylase (D4N502; experimental; PMID:20228795)

Literature: PMID:20228795
